Reaction: 5-methoxy-6-methylbenzimidazolyl cobamide 5'-phosphate + H2O = 5-methoxy-6-methylbenzimidazolyl cobamide + phosphate
Mass and charge balanced.
Compounds:
- 5-methoxy-6-methylbenzimidazolyl cobamide 5'-phosphate (MNXM818820; seedM:cpd35689), C72H98CoN18O21P2, charge -3, SMILES COC1=CC2=C(C=C1C)[N+]1=CN2[Co-3]234(C[C@H]5O[C@@H](N6C=NC7=C(N)N=CN=C76)[C@H](O)[C@@H]5O)N5C6=C(CCC(N)=O)[C@](C)(CC(N)=O)C5=C(C)C5=[N+]2[C@@](C)([C@H]2[C@H](CC(N)=O)[C@@](C)(CCC(=O)NC[C@@H](C)OP(=O)([O-])O[C@H]7[C@@H](O)[C@@H]1O[C@@H]7COP(=O)([O-])[O-])C(=C(C)C1=[N+]3C(=C6)C(C)(C)[C@@H]1CCC(N)=O)N24)[C@@](C)(CC(N)=O)[C@@H]5CCC(N)=O
- H2O (WATER; mnx:WATER), H2O, charge 0, SMILES [H]O[H]
- 5-methoxy-6-methylbenzimidazolyl cobamide (MNXM818830; seedM:cpd35944), C72H99CoN18O18P, charge -1, SMILES COC1=CC2=C(C=C1C)[N+]1=CN2[Co-3]234(C[C@H]5O[C@@H](N6C=NC7=C(N)N=CN=C76)[C@H](O)[C@@H]5O)N5C6=C(CCC(N)=O)[C@](C)(CC(N)=O)C5=C(C)C5=[N+]2[C@@](C)([C@H]2[C@H](CC(N)=O)[C@@](C)(CCC(=O)NC[C@@H](C)OP(=O)([O-])O[C@H]7[C@@H](O)[C@@H]1O[C@@H]7CO)C(=C(C)C1=[N+]3C(=C6)C(C)(C)[C@@H]1CCC(N)=O)N24)[C@@](C)(CC(N)=O)[C@@H]5CCC(N)=O
- phosphate (MNXM9; chebi:43474), HO4P, charge -2, SMILES [H]OP(=O)([O-])[O-]

The same reaction in each source database:
- MetaCyc: Coalpha-[alpha-(5-methoxy-6-methylbenzimidazolyl)]-Cobeta-adenosylcobamide 5'-phosphate + H2O => Coalpha-[alpha-(5-methoxy-6-methyl-benzimidazolyl)]-Cobeta-adenosylcobamide + phosphate
- ModelSEED: H2O + 5-methoxy-6-methylbenzimidazolyl cobamide 5'-phosphate = Phosphate + 5-methoxy-6-methylbenzimidazolyl cobamide

Names: adenosylcobalamin/alpha-ribazole phosphatase
EC numbers: 3.1.3.73 (adenosylcobalamin/alpha-ribazole phosphatase)
Source identifiers: MetaCyc RXN-19322, ModelSEED rxn45140
MetaNetX MNXR186132
